Text mining of the figure suggests these Homo sapiens genes: FOXG1, HGF, H19, ARG1, STAT3, ADRB3

Caption: Extracellular vesicles (EVs) in mitigating MASLD. The figure shows the possible mechanism in different studies exploring the role of exosomes isolated from different sources in treatment of MASLD. (a) Brown adipose tissue (BAT)-derived exosomes have shown direct effect in MASLD by lowing lipid accumulation. And these exosomes using ADRB3 activation cause browning of white adipose tissue (WAT). (b) WAT-derived exosomes induce M2 macrophage polarization and increase Arg-1 and IL-10 expressions mediated by STAT3. (c) Adipose EVs carry lncRNA H19 that regulates HGF/c-MET pathway to mitigate MASLD. (d) Human umbilical cord MSC EVs inhibit Foxg1 by carrying miR-124 and ameliorate MASLD. (e) Plant-derived exosomes like nanoparticles can reduce inflammation, ROS, fatty acid synthesis, and insulin resistance and improve MASLD. Abbreviations: ADRB3, beta-3-adrenergic receptor; Arg-1, arginase-1; Foxg1, forkhead box g1; HGF, hepatocyte growth factor; IL-10, interleukin-10; MASLD, metabolic dysfunction-associated steatotic liver disease; MSC, mesenchymal stem cell; ROS, reactive oxygen species; STAT3, signal transducer and activator of transcription 3
Paper: Bioengineered extracellular vesicles: The path to precision medicine in liver diseases. Ashmit Mittal, et al. Liver Res. 2025 Mar;9(1). PMC11977285, F3
Pathway figure: Extracellular vesicles (EVs) in mitigating MASLD
